Candidate Homo sapiens genes, from OCR of the figure and alias matching: PDPK1, SGK1, LDHA, HK2, CD4

Caption: Graphical illustrationHigh salt stimulation turbocharges the glycolytic metabolism of CD4 T cells through the PDPK1-SGK1-FoxO1 signaling pathway, which subsequently disturbs the Th17/Treg balance and promotes the progression of RA. Utilization of PDPK1/SGK1 inhibitor, GSK, effectively corrects Th17/Treg imbalance to mitigate the detrimental outcomes of high salt insult.
Paper: GSK2334470 attenuates high salt-exacerbated rheumatoid arthritis progression by restoring Th17/Treg homeostasis. Qian Mo, et al. iScience. 2024 Jun 21;27(6):109798. PMC11214488, F8
Pathway figure: GSK2334470 attenuates high salt-exacerbated rheumatoid arthritis progression by restoring Th17/Treg homeostasis
